2-Methyleneglutarate (cpd01876) in ModelSEED biochemistry

formula C6H6O4, charge -2, mass 142.0; SMILES C=C(CCC(=O)[O-])C(=O)[O-]; InChIKey CWNNYYIZGGDCHS-UHFFFAOYSA-L

Synonyms: 2-CH2-glutarate; 2-methyleneglutarate dianion; 2-methyleneglutarate(2-); 2-methylenepentanedioate; 2-methylideneglutarate dianion; 2-methylidenepentanedioate; alpha-Methylene glutarate; alpha-methylene glutarate

KEGG C02930; MetaCyc 2-CH2-GLUTARATE; ChEBI 58056

Formed in:
- Niacin => 2-Methyleneglutarate (rxn01266)
- (S)-2-(Hydroxymethyl)glutarate <=> H2O + 2-Methyleneglutarate (rxn07776)
Consumed in:
- 2-Methyleneglutarate <=> Methylitaconate (rxn02756, EC 5.4.99.4)